Thr_leader regulon
Vibrio parahaemolyticus RIMD 2210633, RegPrecise 3

Biological process: Threonine biosynthesis
Regulator family: RF00506
Regulog: Thr_leader - Vibrionales
Regulator type: RNA regulatory element
Size: 3 genes in 1 operons
Method: comparative genomics reconstruction; positions are relative to the first gene's start codon

Regulated operons:
Operon thrA-thrB-thrC
  Element: CCTAGTAGTAATGAC... at -173 (score 68.4)
  thrA (VP0494): Aspartokinase (EC 2.7.2.4) / Homoserine dehydrogenase (EC 1.1.1.3)
  thrB (VP0495): Homoserine kinase (EC 2.7.1.39)
  thrC (VP0496): Threonine synthase (EC 4.2.3.1)
